Acetyl-CoA biosynthesis in Azobacteroides pseudotrichonymphae genomovar. CFP2

Class: Metabolic intermediate biosynthesis

Sub-pathway: acetyl-CoA from acetate
Step 1 of 2: Acetate kinase, gene ackA (CFPG_158), UniProt B6YQE9, EC 2.7.2.1
  acetate + ATP = acetyl phosphate + ADP [RHEA:11352]
  Cofactors: Mg(2+), Mn(2+)
  Location: Cytoplasm
  Function: Catalyzes the formation of acetyl phosphate from acetate and ATP. Can also catalyze the reverse reaction.
  Evidence for the pathway: by sequence model
